# The MntP Mn2+ exporter (MntP) Family (TC 2.A.107)

Transporter Classification Database family. Class 2: Electrochemical Potential-driven Transporters; subclass 2.A: Porters (uniporters, symporters, antiporters). Superfamily: LysE Superfamily.

The MntP (YebN) family (SwissProt family UPF0059) is a small family of prokaryotic (bacterial and archaeal) proteins of about 200 residues with 6 putative TMSs. CDD recognized two DUF204 repeats, each repeat having 3 TMSs. One member of the family has been shown to export manganese ions (Waters et al. 2011).